MNXR162034: Phospholipid: diacylglycerol acyltransferase (16:0/14:0/16:0)

Reaction: 1,2-Diacyl-sn-glycerol(16:0/14:0) (MNXM1091510) + Phosphatidylcholine(22:6(4Z,7Z,10Z,13Z,16Z,19Z)/16:0) (MNXM1093810) = 1-22:6(4Z,7Z,10Z,13Z,16Z,19Z)-2-lysophosphatidylcholine (MNXM1091655) + Triacylglycerol (16:0/14:0/16:0) (MNXM1094172)
Not balanced or not checked.
Compounds:
- 1,2-Diacyl-sn-glycerol(16:0/14:0) (MNXM1091510; biggM:12dgr160140)
- Phosphatidylcholine(22:6(4Z,7Z,10Z,13Z,16Z,19Z)/16:0) (MNXM1093810; biggM:pc226n3160)
- 1-22:6(4Z,7Z,10Z,13Z,16Z,19Z)-2-lysophosphatidylcholine (MNXM1091655; biggM:1agpc226)
- Triacylglycerol (16:0/14:0/16:0) (MNXM1094172; biggM:tag160140160)

The same reaction in each source database:
- BiGG PLDAGAT_PALM_MYRS_PALM_PC_7_c (Phospholipid: diacylglycerol acyltransferase (16:0/14:0/16:0)): 1-22:6(4Z,7Z,10Z,13Z,16Z,19Z)-2-lysophosphatidylcholine + Triacylglycerol (16:0/14:0/16:0) = 1,2-Diacyl-sn-glycerol(16:0/14:0) + Phosphatidylcholine(22:6(4Z,7Z,10Z,13Z,16Z,19Z)/16:0)
